Genes coding for chaperones and their regulators

Organism: Plasmodium falciparum 3D7
Source: Malaria Parasite Metabolic Pathways (MPMP)

Category: Biochemistry > Post-translational - Chaperones and protein structure modifications

Roles in the map and the genes that fill them:
- PF3D7_1215300
- PF3D7_1333000: 20 kDa chaperonin
- PF3D7_0608700: T-complex protein 1 subunit zeta
- PF3D7_1357800: T-complex protein 1 subunit delta, tcp-1-delta
- PF3D7_1015600: heat shock protein 60
- PF3D7_1232100: 60 kDa chaperonin
- PF3D7_0816500
- PF3D7_1304500: small heat shock protein, putative
- PF3D7_1251000: Hsp20-like chaperone, putative
- PF3D7_1211100: HSP20-like chaperone
- PF3D7_1448700: HSP20-like chaperone, putative
- PF3D7_1472800: hsp20-like chaperone, putative
- PF3D7_0316400
- PF3D7_0920100: chaperone, putative
- PF3D7_0724400: mitochondrial import inner membrane translocase subunit TIM14, putative
- PF3D7_1216900: DNA-binding chaperone, putative
- PF3D7_0409400: chaperone protein dnaj; heat shock protein 40
- PF3D7_1307200: DnaJ protein, putative
- PF3D7_0629200: DnaJ protein, putative
- PF3D7_1330300: DnaJ protein, putative
- PF3D7_0919100: DnaJ protein, putative
- PF3D7_1356700: DnaJ protein, putative
- PF3D7_0220100: DnaJ protein, putative
- PF3D7_0831200: DnaJ protein, putative
- PF3D7_0523400: DnaJ protein, putative
- PF3D7_0220400
- PF3D7_0502800
- PF3D7_0108600: dnaj domain-containing protein, putative
- PF3D7_1253000: gametocyte exported protein 1 gametocyte erythrocyte cytosolic protein
- PF3D7_0213100: protein SIS1
- PF3D7_0831000: Plasmodium exported protein (PHISTb), unknown function gametocyte exported protein 9
- PF3D7_0501100: co-chaperone j domain protein jdp
- PF3D7_1108700: heat shock protein 40, type ii
- PF3D7_1211400
- PF3D7_0113700: heat shock protein 40, type II
- PF3D7_0823800: DnaJ protein, putative
- PF3D7_0806500: DnaJ protein, putative
- PF3D7_1002800: DnaJ protein, putative
- PF3D7_1005600: DnaJ protein, putative
- PF3D7_1038800: RESA-like protein with PHIST and DnaJ domains? MEC domain-containing protein
- PF3D7_1039100
- PF3D7_1102200
- PF3D7_1126300: DnaJ protein, putative
- PF3D7_1136800: DnaJ protein, putative
- PF3D7_1142100
- PF3D7_1149600: DnaJ protein, putative
- PF3D7_1413900: DnaJ protein, putative
- PF3D7_0713200: DnaJ protein, putative
- PF3D7_1422200: conserved Plasmodium protein, unknown function
- PF3D7_0201700: DnaJ protein, putative
- PF3D7_1437900: HSP40, subfamily A
- PF3D7_1473200: DnaJ protein, putative
- PF3D7_0201800: knob associated heat shock protein 40
- PF3D7_1143200: DnaJ protein, putative
- PF3D7_1401100: DnaJ protein, putative
- PF3D7_0620700: DnaJ protein, putative
- PF3D7_0818900: PfHsp70-1
- PF3D7_0917900: PfHsp70-2
- PF3D7_0831700: PfHsp70-x
- PF3D7_1344200: PfHsp70-y
- PF3D7_0708800
- PF3D7_1134000: PfHsp70-3
- PF3D7_1124700: GrpE protein homolog, mitochondrial, putative
- PF3D7_1120900: heat shock factor-binding protein 1
- PF3D7_0527500
- PF3D7_1111800: peptidyl-prolyl cis-trans isomerase, putative
- PF3D7_1205600: tetratricopeptide repeat protein, putative
- PF3D7_0926500: tetratricopeptide repeat protein, putative
- PF3D7_1241900: tetratricopeptide repeat protein, putative
- PF3D7_1310800: tetratricopeptide repeat protein, putative
- PF3D7_1342300: tetratricopeptide repeat protein, putative
- PF3D7_1420200: myosin-specific chaperone unc, putative
- PF3D7_1334200: chaperone binding protein, putative
- PF3D7_0631000: tetratricopeptide repeat protein, putative
- PF3D7_0312200
- PF3D7_1406400: pentatricopeptide repeat domain-containing protein 1
- PF3D7_0601600: tetratricopeptide repeat protein, putative
- PF3D7_0921600: tetratricopeptide repeat protein, putative
- PF3D7_1319200: tetratricopeptide repeat protein, putative
- PF3D7_1212400: tetratricopeptide repeat protein
- PF3D7_0720900: tetratricopeptide repeat protein, putative
- PF3D7_1108900
- PF3D7_1403300: tetratricopeptide repeat protein, putative
- PF3D7_0311900: heptatricopeptide repeat-containing protein, putative
- PF3D7_0523200: heptatricopeptide repeat-containing protein, putative
- PF3D7_0529700
- PF3D7_0618800: heptatricopeptide repeat-containing protein, putative
- PF3D7_0815100: heptatricopeptide repeat and rap domain-containing protein, putative
- PF3D7_1029800: heptatricopeptide repeat and rap domain-containing protein, putative
- PF3D7_1226500
- PF3D7_0913100: heptatricopeptide repeat-containing protein, putative
- PF3D7_0915300: heptatricopeptide repeat-containing protein, putative
- PF3D7_0924200: heptatricopeptide repeat-containing protein, putative
- PF3D7_0930100: heptatricopeptide repeat-containing protein, putative
- PF3D7_1006400: heptatricopeptide repeat-containing protein, putative
- PF3D7_1009900: heptatricopeptide repeat-containing protein, putative
- PF3D7_1011600
- PF3D7_1033000: heptatricopeptide repeat-containing protein hpr1, putative
- PF3D7_1142000: heptatricopeptide repeat-containing protein, putative
- PF3D7_1315200
- PF3D7_1368500
- PF3D7_1443200: heptatricopeptide repeat-containing protein, putative
- PF3D7_1313600: clu domain-containing protein, putative
- PF3D7_1443900: heat shock protein 90, putative
- PF3D7_0708400: heat shock protein 90
- PF3D7_0708500: heat shock protein 86 family protein
- PF3D7_0708600: inner membrane complex protein 1d, putative
- PF3D7_1118200
- PF3D7_1222300: endoplasmin, putative
- PF3D7_1230400: ATP-dependent protease subunit ClpQ
- PF3D7_0306200: activator of Hsp90 ATPase, AHA1
- PF3D7_1434300: Hsp70/Hsp90 organizing protein
- PF3D7_0308500: activator of Hsp90 ATPase, putative
- PF3D7_1355500: serine/threonine protein phosphatase 5
- PF3D7_0827900: protein disulfide isomerase
- PF3D7_1116800
- PF3D7_0907400: ATP-dependent protease ATPase subunit ClpY
- PF3D7_1116300: peptidyl-prolyl cis-trans isomerase
- PF3D7_1320900: RNA-binding protein, putative
- PF3D7_0510200: peptidyl-prolyl cis-trans isomerase
- PF3D7_0528700: peptidyl-prolyl cis-trans isomerase
- PF3D7_1202400: peptidyl-prolyl cis-trans isomerase
- PF3D7_0930600: peptidyl-prolyl cis-trans isomerase
- PF3D7_0322000: peptidyl-prolyl cis-trans isomerase
- PF3D7_1215200: peptidyl-prolyl cis-trans isomerase
- PF3D7_0803000: peptidyl-prolyl cis-trans isomerase
- PF3D7_0804800: peptidyl-prolyl cis-trans isomerase
- PF3D7_1115600: peptidyl-prolyl cis-trans isomerase
- PF3D7_1247400
- PF3D7_1313300: peptidyl-prolyl cis-trans isomerase, putative
- PF3D7_1132200: T-complex protein 1 subunit alpha
- PF3D7_0306800
- PF3D7_1229500: T-complex protein 1 subunit gamma
- PF3D7_0320300
- PF3D7_0308200: T-complex protein 1 subunit eta
- PF3D7_0214000: T-complex protein 1 subunit theta
- PF3D7_1453700: co-chaperone p23
- PF3D7_0314000
- PF3D7_0718500
- PF3D7_0904500: prefoldin subunit 4, putative
- PF3D7_0512000: prefoldin subunit 6
- PF3D7_1416900: prefoldin subunit 2, putative
- PF3D7_1107500: prefoldin, putative
- PF3D7_1128100: prefoldin subunit 5, putative
- PF3D7_0907300: prefoldin-like protein, putative
- PF3D7_1149500
- PF3D7_0102200: ring-infected erythrocyte surface antigen
- PF3D7_1149200: ring-infected erythrocyte surface antigen
- PF3D7_0700900
- PF3D7_1252700: Plasmodium exported protein (PHISTb), unknown function
- PF3D7_0702100
- PF3D7_0701700
- PF3D7_0631300: exported protein family 1
- PF3D7_0307400
- PF3D7_1139500: AAA family ATPase, putative
- PF3D7_0816600: chaperone protein ClpB1
- PF3D7_0622300: vacuolar transporter chaperone, putative
- PF3D7_0109400: tubulin-specific chaperone a, putative
- PF3D7_1333400: ammecr1 domain-containing protein, putative
- PF3D7_0618400: lmbr1 domain-containing protein, putative
- PF3D7_1129850
- PF3D7_1336100: wpp motif-containing protein, putative
- PF3D7_1228000: wpp motif-containing protein, putative
- PF3D7_0821900: wpp motif-containing protein, putative
